TENM4
Organism: Homo sapiens
Protein name: Teneurin-4

Receptors in cell-cell communication lists:
1. ADGRL1 (Adhesion G protein-coupled receptor L1): listed by CellChatDB v2, CellPhoneDB v5, ConnectomeDB2025, ICELLNET v2, OmniPath ligrecextra; ADGRL signalling; cell-cell contact; Signaling by Teneurin; ligand-receptor; Adhesion GPCR; PMID 25728924, 34022279, 27091502, 35907405, 29100073, 31354411, 30477585, 24273166
2. ADGRL2 (Adhesion G protein-coupled receptor L2): listed by CellChatDB v2, CellPhoneDB v5, ConnectomeDB2025, ICELLNET v2, OmniPath ligrecextra; ADGRL signalling; cell-cell contact; Signaling by Teneurin; ligand-receptor; Adhesion GPCR; inferred from the human pair; PMID 25728924, 34022279, 27091502, 35907405, 29100073, 31354411, 24273166
3. ADGRL3 (Adhesion G protein-coupled receptor L3): listed by CellChatDB v2, CellPhoneDB v5, ConnectomeDB2025, ICELLNET v2, OmniPath ligrecextra; ADGRL signalling; cell-cell contact; Signaling by Teneurin; ligand-receptor; Adhesion GPCR; inferred from the human pair; PMID 25728924, 34022279, 27091502, 35907405, 29100073, 31354411, 24273166